Organism: Listeria welshimeri serovar 6b (strain ATCC 35897 / DSM 20650 / CCUG 15529 / CIP 8149 / NCTC 11857 / SLCC 5334 / V8)

Member: Cobyric acid synthase, gene cobQ (lwe1165), UniProt A0AHV1
  Function: Catalyzes amidations at positions B, D, E, and G on adenosylcobyrinic A,C-diamide. NH(2) groups are provided by glutamine, and one molecule of ATP is hydrogenolyzed for each amidation.
  Evidence for the pathway: by sequence model

Sub-pathway: cob(II)yrinate a,c-diamide from sirohydrochlorin (anaerobic route)
Step 6 of 10: Cobalt-precorrin-5B C(1)-methyltransferase, gene cbiD (lwe1151), UniProt A0AHT7, EC 2.1.1.195
  Co-precorrin-5B + S-adenosyl-L-methionine = Co-precorrin-6A + S-adenosyl-L-homocysteine [RHEA:26285]
  Evidence for the pathway: by sequence model

Sub-pathway: adenosylcobalamin from cob(II)yrinate a,c-diamide
Step 7 of 7: Adenosylcobinamide-GDP ribazoletransferase, gene cobS (lwe1106), UniProt A0AHP2, EC 2.7.8.26
  alpha-ribazole + adenosylcob(III)inamide-GDP = adenosylcob(III)alamin + GMP + H(+) [RHEA:16049]
  alpha-ribazole 5'-phosphate + adenosylcob(III)inamide-GDP = adenosylcob(III)alamin 5'-phosphate + GMP + H(+) [RHEA:23560]
  Cofactors: Mg(2+)
  Location: Cell membrane; Multi-pass membrane protein
  Evidence for the pathway: by sequence model

Pathway: adenosylcobalamin biosynthesis (cofactor biosynthesis) in Listeria welshimeri serovar 6b (strain ATCC 35897 / DSM 20650 / CCUG 15529 / CIP 8149 / NCTC 11857 / SLCC 5334 / V8).
